Ligand: MG(0:0/18:1(9Z)/0:0)
Organism: Homo sapiens

Receptors in cell-cell communication lists:
1. GPR119 (Glucose-dependent insulinotropic receptor): listed by MetaLinksDB; metabolite activation